Organism: Stenotrophomonas maltophilia (strain K279a)

Sub-pathway: protein N(6)-(lipoyl)lysine from octanoyl-[acyl-carrier-protein]
Step 2 of 2: Lipoyl synthase, gene lipA (Smlt4046), UniProt B2FUS8, EC 2.8.1.8
  [[Fe-S] cluster scaffold protein carrying a second [4Fe-4S](2+) cluster] + N(6)-octanoyl-L-lysyl-[protein] + 2 oxidized [2Fe-2S]-[ferredoxin] + 2 S-adenosyl-L-methionine + 4 H(+) = [[Fe-S] cluster scaffold protein] + N(6)-[(R)-dihydrolipoyl]-L-lysyl-[protein] + 4 Fe(3+) + 2 hydrogen sulfide + 2 5'-deoxyadenosine + 2 L-methionine + 2 reduced [2Fe-2S]-[ferredoxin] [RHEA:16585]
  Cofactors: [4Fe-4S] cluster
  Location: Cytoplasm
  Evidence for the pathway: by sequence model

Pathway: protein lipoylation via endogenous pathway (protein modification) in Stenotrophomonas maltophilia (strain K279a).
